Glycosphingolipid biosynthesis - globo series
Source: KEGG, through Pathway Commons. Organism: Homo sapiens.
Linked maps: Sphingolipid metabolism
Genes (8): A4GALT, B3GALNT1, B3GALT5, FUT9, GLA, HEXA, NAGA, ST3GAL1
Small molecules (18): CMP; CMP-N-acetyl-beta-neuraminic acid; D-Galactose; GDP-L-fucose; Gb4Cer; MSGG; N-Acetyl-D-galactosamine; N-acetyl-alpha-D-galactosaminyl-(1->3)-N-acetyl-beta-D-galactosaminyl-(1->3)-alpha-D-galactosyl-(1->4)-beta-D-galactosyl-(1->4)-beta-D-glucosylceramide; UDP; UDP-D-galactose; UDP-N-acetylgalactosamine; UDP-alpha-D-galactose; alpha-D-galactosyl-(1->4)-beta-D-galactosyl-(1->4)-beta-D-glucosylceramide; beta-D-Gal-(1->4)-[alpha-L-Fuc-(1->3)]-beta-D-GlcNAc-(1->6)-[beta-D-Gal-(1->3)]-beta-D-GalNAc-(1->3)-alpha-D-Gal-(1->4)-beta-D-Gal-(1->4)-beta-D-Glc-(1<->1')-Cer; beta-D-Gal-(1->4)-beta-D-GlcNAc-(1->6)-[beta-D-Gal-(1->3)]-beta-D-GalNAc-(1->3)-alpha-D-Gal-(1->4)-beta-D-Gal-(1->4)-beta-D-Glc-(1<->1')-Cer; beta-D-Galp-(1->3)-beta-D-GalpNAc-(1->3)-alpha-D-Galp-(1->4)-beta-D-Galp-(1->4)-beta-D-Glcp-(1<->1')-Cer; beta-D-galactosyl-(1->4)-beta-D-glucosyl-(1<->1)-N-acylsphingosine; cytidine 5'-monophosphate
These relations were computed from reaction records, so a cited paper may support only one of the underlying steps.

Network:
A4GALT catalyses a step that precedes the step catalysed by B3GALNT1 [PMID 9582303, 10747952, 10748143, 10993897, 11896312, 12023287 and 1 more]; B3GALT5, GLA, HEXA.
B3GALNT1 catalyses a step that precedes the step catalysed by A4GALT, GLA, HEXA, NAGA; B3GALT5 [PMID 10837462, 10993897, 12023287].
B3GALT5 catalyses a step that precedes the step catalysed by A4GALT, B3GALNT1, HEXA, NAGA, ST3GAL1.
GLA catalyses a step that precedes the step catalysed by A4GALT, B3GALNT1, HEXA.
HEXA catalyses a step that precedes the step catalysed by A4GALT, B3GALNT1, B3GALT5, GLA, NAGA.
NAGA catalyses a step that precedes the step catalysed by B3GALNT1, B3GALT5, HEXA.
ST3GAL1 catalyses a step that precedes the step catalysed by B3GALT5.
Each of MSGG, CMP, CMP-N-acetyl-beta-neuraminic acid, cytidine 5'-monophosphate is consumed under control of ST3GAL1.
Gb4Cer is consumed under control of B3GALNT1, B3GALT5, HEXA, NAGA.
UDP-N-acetylgalactosamine is consumed under control of B3GALNT1.
Each of UDP-D-galactose, UDP-alpha-D-galactose is consumed under control of A4GALT, B3GALT5.
N-Acetyl-D-galactosamine is consumed under control of HEXA, NAGA.
D-Galactose is consumed under control of GLA.
Each of beta-D-Gal-(1->4)-beta-D-GlcNAc-(1->6)-[beta-D-Gal-(1->3)]-beta-D-GalNAc-(1->3)-alpha-D-Gal-(1->4)-beta-D-Gal-(1->4)-beta-D-Glc-(1<->1')-Cer, beta-D-Gal-(1->4)-[alpha-L-Fuc-(1->3)]-beta-D-GlcNAc-(1->6)-[beta-D-Gal-(1->3)]-beta-D-GalNAc-(1->3)-alpha-D-Gal-(1->4)-beta-D-Gal-(1->4)-beta-D-Glc-(1<->1')-Cer, GDP-L-fucose is consumed under control of FUT9.
UDP is consumed under control of A4GALT, B3GALNT1, B3GALT5.
beta-D-galactosyl-(1->4)-beta-D-glucosyl-(1<->1)-N-acylsphingosine is consumed under control of A4GALT [PMID 10747952, 10748143, 11896312, 12888565]; GLA.
N-acetyl-alpha-D-galactosaminyl-(1->3)-N-acetyl-beta-D-galactosaminyl-(1->3)-alpha-D-galactosyl-(1->4)-beta-D-galactosyl-(1->4)-beta-D-glucosylceramide is consumed under control of NAGA.
alpha-D-galactosyl-(1->4)-beta-D-galactosyl-(1->4)-beta-D-glucosylceramide is consumed under control of A4GALT, GLA, HEXA; B3GALNT1 [PMID 9582303, 10993897, 12023287].
beta-D-Galp-(1->3)-beta-D-GalpNAc-(1->3)-alpha-D-Galp-(1->4)-beta-D-Galp-(1->4)-beta-D-Glcp-(1<->1')-Cer is consumed under control of B3GALT5, ST3GAL1.
Each of MSGG, CMP, cytidine 5'-monophosphate is used to produce CMP-N-acetyl-beta-neuraminic acid, beta-D-Galp-(1->3)-beta-D-GalpNAc-(1->3)-alpha-D-Galp-(1->4)-beta-D-Galp-(1->4)-beta-D-Glcp-(1<->1')-Cer.
Gb4Cer is used to produce N-Acetyl-D-galactosamine, N-acetyl-alpha-D-galactosaminyl-(1->3)-N-acetyl-beta-D-galactosaminyl-(1->3)-alpha-D-galactosyl-(1->4)-beta-D-galactosyl-(1->4)-beta-D-glucosylceramide, UDP, UDP-N-acetylgalactosamine, alpha-D-galactosyl-(1->4)-beta-D-galactosyl-(1->4)-beta-D-glucosylceramide, beta-D-Galp-(1->3)-beta-D-GalpNAc-(1->3)-alpha-D-Galp-(1->4)-beta-D-Galp-(1->4)-beta-D-Glcp-(1<->1')-Cer.
UDP-N-acetylgalactosamine is used to produce Gb4Cer, UDP.
Each of UDP-D-galactose, UDP-alpha-D-galactose is used to produce UDP, alpha-D-galactosyl-(1->4)-beta-D-galactosyl-(1->4)-beta-D-glucosylceramide, beta-D-Galp-(1->3)-beta-D-GalpNAc-(1->3)-alpha-D-Galp-(1->4)-beta-D-Galp-(1->4)-beta-D-Glcp-(1<->1')-Cer.
N-Acetyl-D-galactosamine is used to produce Gb4Cer, N-acetyl-alpha-D-galactosaminyl-(1->3)-N-acetyl-beta-D-galactosaminyl-(1->3)-alpha-D-galactosyl-(1->4)-beta-D-galactosyl-(1->4)-beta-D-glucosylceramide.
D-Galactose is used to produce alpha-D-galactosyl-(1->4)-beta-D-galactosyl-(1->4)-beta-D-glucosylceramide.
Each of beta-D-Gal-(1->4)-beta-D-GlcNAc-(1->6)-[beta-D-Gal-(1->3)]-beta-D-GalNAc-(1->3)-alpha-D-Gal-(1->4)-beta-D-Gal-(1->4)-beta-D-Glc-(1<->1')-Cer, GDP-L-fucose is used to produce beta-D-Gal-(1->4)-[alpha-L-Fuc-(1->3)]-beta-D-GlcNAc-(1->6)-[beta-D-Gal-(1->3)]-beta-D-GalNAc-(1->3)-alpha-D-Gal-(1->4)-beta-D-Gal-(1->4)-beta-D-Glc-(1<->1')-Cer.
beta-D-Gal-(1->4)-[alpha-L-Fuc-(1->3)]-beta-D-GlcNAc-(1->6)-[beta-D-Gal-(1->3)]-beta-D-GalNAc-(1->3)-alpha-D-Gal-(1->4)-beta-D-Gal-(1->4)-beta-D-Glc-(1<->1')-Cer is used to produce GDP-L-fucose, beta-D-Gal-(1->4)-beta-D-GlcNAc-(1->6)-[beta-D-Gal-(1->3)]-beta-D-GalNAc-(1->3)-alpha-D-Gal-(1->4)-beta-D-Gal-(1->4)-beta-D-Glc-(1<->1')-Cer.
CMP-N-acetyl-beta-neuraminic acid is used to produce CMP, MSGG, cytidine 5'-monophosphate.
UDP is used to produce Gb4Cer, UDP-D-galactose, UDP-N-acetylgalactosamine, UDP-alpha-D-galactose, alpha-D-galactosyl-(1->4)-beta-D-galactosyl-(1->4)-beta-D-glucosylceramide, beta-D-galactosyl-(1->4)-beta-D-glucosyl-(1<->1)-N-acylsphingosine.
beta-D-galactosyl-(1->4)-beta-D-glucosyl-(1<->1)-N-acylsphingosine is used to produce UDP; alpha-D-galactosyl-(1->4)-beta-D-galactosyl-(1->4)-beta-D-glucosylceramide [PMID 10748143, 12888565].
N-acetyl-alpha-D-galactosaminyl-(1->3)-N-acetyl-beta-D-galactosaminyl-(1->3)-alpha-D-galactosyl-(1->4)-beta-D-galactosyl-(1->4)-beta-D-glucosylceramide is used to produce Gb4Cer, N-Acetyl-D-galactosamine.
alpha-D-galactosyl-(1->4)-beta-D-galactosyl-(1->4)-beta-D-glucosylceramide is used to produce D-Galactose, Gb4Cer, UDP, UDP-D-galactose, UDP-alpha-D-galactose, beta-D-galactosyl-(1->4)-beta-D-glucosyl-(1<->1)-N-acylsphingosine.
beta-D-Galp-(1->3)-beta-D-GalpNAc-(1->3)-alpha-D-Galp-(1->4)-beta-D-Galp-(1->4)-beta-D-Glcp-(1<->1')-Cer is used to produce CMP, Gb4Cer, MSGG, UDP-D-galactose, UDP-alpha-D-galactose, cytidine 5'-monophosphate.
A4GALT controls production of UDP, UDP-D-galactose, UDP-alpha-D-galactose, beta-D-galactosyl-(1->4)-beta-D-glucosyl-(1<->1)-N-acylsphingosine; alpha-D-galactosyl-(1->4)-beta-D-galactosyl-(1->4)-beta-D-glucosylceramide [PMID 10747952, 10748143, 11896312, 12888565].
B3GALNT1 controls production of Gb4Cer, UDP, UDP-N-acetylgalactosamine, alpha-D-galactosyl-(1->4)-beta-D-galactosyl-(1->4)-beta-D-glucosylceramide.
B3GALT5 controls production of Gb4Cer, UDP, UDP-D-galactose, UDP-alpha-D-galactose; beta-D-Galp-(1->3)-beta-D-GalpNAc-(1->3)-alpha-D-Galp-(1->4)-beta-D-Galp-(1->4)-beta-D-Glcp-(1<->1')-Cer [PMID 10837462].
FUT9 controls production of GDP-L-fucose, beta-D-Gal-(1->4)-[alpha-L-Fuc-(1->3)]-beta-D-GlcNAc-(1->6)-[beta-D-Gal-(1->3)]-beta-D-GalNAc-(1->3)-alpha-D-Gal-(1->4)-beta-D-Gal-(1->4)-beta-D-Glc-(1<->1')-Cer, beta-D-Gal-(1->4)-beta-D-GlcNAc-(1->6)-[beta-D-Gal-(1->3)]-beta-D-GalNAc-(1->3)-alpha-D-Gal-(1->4)-beta-D-Gal-(1->4)-beta-D-Glc-(1<->1')-Cer.
GLA controls production of D-Galactose, alpha-D-galactosyl-(1->4)-beta-D-galactosyl-(1->4)-beta-D-glucosylceramide, beta-D-galactosyl-(1->4)-beta-D-glucosyl-(1<->1)-N-acylsphingosine.
HEXA controls production of Gb4Cer, N-Acetyl-D-galactosamine, alpha-D-galactosyl-(1->4)-beta-D-galactosyl-(1->4)-beta-D-glucosylceramide.
NAGA controls production of Gb4Cer, N-Acetyl-D-galactosamine, N-acetyl-alpha-D-galactosaminyl-(1->3)-N-acetyl-beta-D-galactosaminyl-(1->3)-alpha-D-galactosyl-(1->4)-beta-D-galactosyl-(1->4)-beta-D-glucosylceramide.
ST3GAL1 controls production of CMP, CMP-N-acetyl-beta-neuraminic acid, MSGG, beta-D-Galp-(1->3)-beta-D-GalpNAc-(1->3)-alpha-D-Galp-(1->4)-beta-D-Galp-(1->4)-beta-D-Glcp-(1<->1')-Cer; cytidine 5'-monophosphate [PMID 16474139].
MSGG reacts with CMP, cytidine 5'-monophosphate.
Gb4Cer reacts with N-Acetyl-D-galactosamine, UDP, UDP-D-galactose, UDP-alpha-D-galactose.
Each of UDP-N-acetylgalactosamine, N-Acetyl-D-galactosamine reacts with alpha-D-galactosyl-(1->4)-beta-D-galactosyl-(1->4)-beta-D-glucosylceramide.
CMP reacts with MSGG, cytidine 5'-monophosphate.
UDP-D-galactose reacts with UDP-alpha-D-galactose, beta-D-galactosyl-(1->4)-beta-D-glucosyl-(1<->1)-N-acylsphingosine.
MSGG reacts with cytidine 5'-monophosphate.
D-Galactose reacts with beta-D-galactosyl-(1->4)-beta-D-glucosyl-(1<->1)-N-acylsphingosine.
beta-D-Gal-(1->4)-beta-D-GlcNAc-(1->6)-[beta-D-Gal-(1->3)]-beta-D-GalNAc-(1->3)-alpha-D-Gal-(1->4)-beta-D-Gal-(1->4)-beta-D-Glc-(1<->1')-Cer reacts with GDP-L-fucose.
CMP-N-acetyl-beta-neuraminic acid reacts with beta-D-Galp-(1->3)-beta-D-GalpNAc-(1->3)-alpha-D-Galp-(1->4)-beta-D-Galp-(1->4)-beta-D-Glcp-(1<->1')-Cer.
UDP reacts with alpha-D-galactosyl-(1->4)-beta-D-galactosyl-(1->4)-beta-D-glucosylceramide, beta-D-Galp-(1->3)-beta-D-GalpNAc-(1->3)-alpha-D-Galp-(1->4)-beta-D-Galp-(1->4)-beta-D-Glcp-(1<->1')-Cer.
beta-D-galactosyl-(1->4)-beta-D-glucosyl-(1<->1)-N-acylsphingosine reacts with UDP-alpha-D-galactose.